5-phospho-alpha-D-ribose 1-diphosphate biosynthesis in Schizosaccharomyces pombe (strain 972 / ATCC 24843) (Fission yeast)

Class: Metabolic intermediate biosynthesis

Sub-pathway: 5-phospho-alpha-D-ribose 1-diphosphate from D-ribose 5-phosphate (route I)
Step 1 of 1: Ribose-phosphate pyrophosphokinase 1, gene SPAC4A8.14, UniProt P41831, EC 2.7.6.1
  D-ribose 5-phosphate + ATP = 5-phospho-alpha-D-ribose 1-diphosphate + AMP + H(+) [RHEA:15609]
  Location: Cytoplasm
Step 1 of 1: Ribose-phosphate pyrophosphokinase 5, gene SPBC3D6.06c, UniProt P87171, EC 2.7.6.1
  D-ribose 5-phosphate + ATP = 5-phospho-alpha-D-ribose 1-diphosphate + AMP + H(+) [RHEA:15609]
  Location: Cytoplasm
  Evidence for the pathway: by similarity
Step 1 of 1: Ribose-phosphate pyrophosphokinase 2, gene SPCC1620.06c, UniProt O94413, EC 2.7.6.1
  D-ribose 5-phosphate + ATP = 5-phospho-alpha-D-ribose 1-diphosphate + AMP + H(+) [RHEA:15609]
  Location: Cytoplasm
  Function: 5-phosphoribose 1-diphosphate synthase involved in nucleotide, histidine, and tryptophan biosynthesis. Active in heteromultimeric complexes with other 5-phosphoribose 1-diphosphate synthases (By similarity).
  Evidence for the pathway: by similarity
